Ortholog: zinc finger protein GLI3
KEGG ortholog K06230
Symbol: GLI3

[Pathways]
cAMP signaling pathway (map04024)
Hedgehog signaling pathway (map04340)
Pathways in cancer (map05200)
Basal cell carcinoma (map05217)

[Diseases]
Pallister-Hall syndrome (H00502)
Polysyndactyly (H01226)
Postaxial polydactyly (H01852)
Greig cephalopolysyndactyly syndrome (H02161)
Preaxial polydactyly (H02332)

[Functional classification]
KEGG Orthology (KO) > Brite Hierarchies > Protein families: genetic information processing > Transcription factors
Transcription factors > Eukaryotic type > Zinc finger > Cys2His2 GLI-like

[Genes in model organisms]
Homo sapiens (human): GLI3
Mus musculus (house mouse): Gli3
Caenorhabditis elegans (nematode): tra-1
Rattus norvegicus (rat): Gli3
Danio rerio (zebrafish): gli3

[References]
Hui CC and Angers S. Gli proteins in development and disease. Annu Rev Cell Dev Biol 27:513-37 (2011) doi:10.1146/annurev-cellbio-092910-154048
Wang B et al. Hedgehog-regulated processing of Gli3 produces an anterior/posterior repressor gradient in the developing vertebrate limb. Cell 100:423-34 (2000) doi:10.1016/S0092-8674(00)80678-9
